SynGO synapse annotation of Rpl23a
GO-CAM causal activity model. Organism: Mus musculus.
Rationale: 18/5/2018 Pim rule: NAS_CPLX_1 rationale: Ribosomes are present in the axonal compartment (Fig.1, RL22 used as marker protein using the RiboTag mouse line; electron and fluorescence microscopy) and protein translation is shown to occur in this compartment (PMID:27321671). RL23A is a generally accepted constituent of the ribosome. No functions of RL23A are known independent from the ribosomal complex. Inference to term "ribosome (GO:0005840)" part_of "presynapse (GO:0098793)" is trivial. C_ref CC: SynGO ID #1681 ("presynaptic ribosome") P_inf CC: SynGO ID #3157 P_inf CC additional: - Bayes et al.(2012), PMID:23071613, TableS1, prep:psd - Distler et al.(2014), PMID:25211037, Table S1, prep:synapse Complex membership: RL23A protein is a fixed member of the 60S ribosomal subunit complex. - Shown in crystal structure (PMID:28138070, see Fig.1, name: ul23) - GO annotations to "structural constituent of ribosome (GO:0003735)" (ISO and IEA). Experimental description: "In-depth protein profiling of the postsynaptic density from mouse hippocampus using data-independent acquisition proteomics."

Annotated activities:
1. activity of Rpl23a [author statement without traceable support: PMID 25211037]
   occurs in: ribosome (part of presynapse) [PMID 25211037]

Gene products: Rpl23a